Shared molecular and cellular mechanisms of premature ageing and ageing-associated diseases
Shared molecular and cellular mechanisms of premature ageing and ageing-associated diseases. Nard Kubben, et al. Nat Rev Mol Cell Biol. 2017 Oct;18(10):595-609. PMC6290461, F2

An overview of DNA repair pathways that are impaired in premature ageing syndromes, ageing and ageing-associated diseases. Thin arrows indicate the DNA repair proteins that are impaired specifically in Hutchinson–Gilford progeria syndrome (HGPS). Double-strand breaks are either repaired by homologous recombination through RAD51-mediated repair using the sister chromosome as a template, or X-ray repair cross-complementing protein 6 (XRCC6)- and DNA protein kinase catalytic subunit (PKcs)-mediated non-homologous end joining of the broken ends. Poly(ADP-ribose) polymerase 1 (PARP1) promotes ataxia telangiectasia mutated (ATM)-dependent DNA damage signalling activation. In nucleotide excision repair, bulky DNA adducts are excised, and the resulting single-strand DNA breaks are repaired by the indicated proteins. The final step of repair for each repair pathway includes DNA ligase-mediated joining of the DNA strands at the breakage point. PCNA, proliferating cell nuclear antigen.

Candidate Homo sapiens genes, from OCR of the figure and alias matching: PARP1, PCNA, RAD51, XRCC6
